Causal activity model. Organism: Mus musculus.

1. protein binding, enabled by Rsph4a [physical interaction: PMID 34871179]
2. protein binding, enabled by Rsph6a [physical interaction: PMID 34871179]
3. protein binding, enabled by Rsph3b [physical interaction: PMID 34871179]
4. protein binding, enabled by Rsph1 [physical interaction: PMID 34871179]
5. protein binding, enabled by Rsph9 [physical interaction: PMID 34871179]
Other statements:
- Rsph1 (part of radial spoke head 1 (located in axoneme (part of 9+2 motile cilium))) [direct assay: PMID 34871179]
- Rsph1 (part of radial spoke head 3 (located in axoneme (part of 9+2 motile cilium))) [direct assay: PMID 34871179]
- Rsph10b (located in axoneme (part of 9+2 motile cilium; part of ependymal cell)) [direct assay: PMID 34871179]
- Rsph3b (part of radial spoke head 1 (located in axoneme (part of 9+2 motile cilium))) [direct assay: PMID 34871179]
- Rsph3b (part of radial spoke head 3 (located in axoneme (part of 9+2 motile cilium))) [direct assay: PMID 34871179]
- Rsph4a (part of radial spoke head 1 (located in axoneme (part of 9+2 motile cilium))) [direct assay: PMID 34871179]
- Rsph4a (part of radial spoke head 3 (located in axoneme (part of 9+2 motile cilium))) [direct assay: PMID 34871179]
- Rsph9 (part of radial spoke head 1 (located in axoneme (part of 9+2 motile cilium))) [direct assay: PMID 34871179]
- Rsph9 (part of radial spoke head 3 (located in axoneme (part of 9+2 motile cilium))) [direct assay: PMID 34871179]

Gene products: Rsph1, Rsph10b, Rsph3b, Rsph4a, Rsph6a, Rsph9

Model: Distinct architecture and composition of mouse axonemal radial spoke head revealed by cryo-EM.